EC 5.2.1.13: prolycopene isomerase

Reaction catalysed:
- 7,7',9,9'-tetra-cis-lycopene = all-trans-lycopene
Other names: carotene cis-trans isomerase; carotene isomerase; carotenoid isomerase; CRTISO
Comments:
- The enzyme is involved in carotenoid biosynthesis.
Class: Isomerases (EC 5.-.-.-) > Cis-trans-isomerases (EC 5.2.-.-) > Cis-trans isomerases (EC 5.2.1.-)
Rhea reactions: 7,7',9,9'-tetra-cis-lycopene = all-trans-lycopene (RHEA:30971)
Cofactors recorded on its proteins: NAD(+) (5), NADP(+) (5), FAD (5)
Pathways recorded on its proteins:
- Carotenoid biosynthesis; lycopene biosynthesis (5)

Swiss-Prot proteins (5 in 4 organisms):
- Arabidopsis thaliana (Mouse-ear cress): CRTISO (Q9M9Y8)
- Daucus carota (Wild carrot): CRTISO (Q2VEX9)
- Oncidium hybrid cultivar (Orchid): CRTISO1 (Q52QW3), CRTISO2 (Q52QW2)
- Solanum lycopersicum (Tomato) (Lycopersicon esculentum): CRTISO (Q8S4R4)
